LIN-10-LIN-2-LIN-7 complex, LIN7B variant
Organism: Mus musculus
Complex Portal accession: CPX-884
Also called: CASK-Veli-Mint1 complex

Scaffolding complex which appears to act as a major organization hub for modulating cellular functions, such as neuronal synaptic transmission, and cell polarity establishment and maintenance, with four PDZ domains, an SH3-GK tandem, and a PTB domain not involved in complex formation and thus available for binding to various target proteins. May associate with the motor protein Kif17 (Q99PW8) to transport vesicles containing N-methyl-D-aspartate (NMDA) receptor subunit NR2B (Q01097) along microtubules..

Properties: Complex formation requires heterodimerization of the L27 domains of Cask and Lin7b. The interaction between Cask and Apba1 is mediated by the CaMK domain of CASK. It is unclear if kinase activity is required in this complex.

Gene Ontology: protein transport (GO:0015031); membrane (GO:0016020)

Components:
Apba1 (Amyloid-beta A4 precursor protein-binding family A member 1, UniProt B2RUJ5)
Cask (Peripheral plasma membrane protein CASK, UniProt O70589)
Lin7b (Protein lin-7 homolog B, UniProt O88951)

PDB structures: 1y74
Evidence: biological system reconstruction evidence based on inference from background scientific knowledge used in manual assertion (ECO:0005547)
References: PMID 15863617, PMID 10846156